EC 3.4.14.5: dipeptidyl-peptidase IV (BRENDA) (part 2 of 33)
Reaction: release of an N-terminal dipeptide, Xaa-Yaa-/-Zaa-, from a polypeptide, preferentially when Yaa is Pro, provided Zaa is neither Pro nor hydroxyproline
Protein in Homo sapiens: studied in [Herlihy 2013, Dimitrova 2012, Zhang 2019]; DPP4 (P27487) [Hiramatsu 2003a, Thoma 2003, Pei 2006, Sakashita 2007, Backes 2007, Duffy 2007a, Kang 2007, Gao 2007, Corbett 2007, Wallace 2008, Jun 2008, Madar 2006, Pei 2007, Eckhardt 2007, Pissurlenkar 2007, Zeng 2007, Ahn 2008, Ammirati 2009, Hu 2009, Yu 2010, Al-masri 2009, Jiang 2010, Lam 2012, Zhang 2012, Li 2014]; DPP4 (P27487) [Lee 2017, Busek 2015]; DPP4 (P27487) (T-cell enzyme) [Durinx 2000]; DPP4 (P27487) (multifunctional enzyme) [Rasmussen 2003]; DPP4 (P27487) (recombinant) [Bjelke 2004, Weihofen 2004, Chien 2006]; DPP4 (P27487) (recombinant enzyme) [Sheehan 2007]; recombinant wild-type enzyme [Wright 2007]; patients with type 2 diabetes [Rosenstock 2006, Aschner 2006, Brazg 2007, Nauck 2007]; patients with type 2 diabetes mellitus [Raz 2006]; recombinant [Lu 2007]
Reaction and mechanism in Homo sapiens: release of an N-terminal dipeptide, Xaa-Yaa-/-Zaa-, from a polypeptide, preferentially when Yaa is Pro, provided Zaa is neither Pro nor hydroxyproline (serine protease, catalytic triad Ser630, Asp708, His740, active site architecture) [Oefner 2003]; release of an N-terminal dipeptide, Xaa-Yaa-/-Zaa-, from a polypeptide, preferentially when Yaa is Pro, provided Zaa is neither Pro nor hydroxyproline (exopeptidase that cleaves dipeptides from the N-terminus of oligo- and polypeptides with the penultimate residue being proline or alanine) [Mrestani-Klaus 2000]; release of an N-terminal dipeptide, Xaa-Yaa-/-Zaa-, from a polypeptide, preferentially when Yaa is Pro, provided Zaa is neither Pro nor hydroxyproline (active site structure modeling and reaction mechanism) [Brandt 2000]; release of an N-terminal dipeptide, Xaa-Yaa-/-Zaa-, from a polypeptide, preferentially when Yaa is Pro, provided Zaa is neither Pro nor hydroxyproline (serine protease) [Baer 2003, Hiramatsu 2003b]; release of an N-terminal dipeptide, Xaa-Yaa-/-Zaa-, from a polypeptide, preferentially when Yaa is Pro, provided Zaa is neither Pro nor hydroxyproline (enzyme prefers Ala in P1 position, reduced activity is observed with Ser, Gly, or Val at the P1 position, modeling of reaction mechanism and substrate binding at the catalytic site) [Kuehn-Wache 2003]; release of an N-terminal dipeptide, Xaa-Yaa-/-Zaa-, from a polypeptide, preferentially when Yaa is Pro, provided Zaa is neither Pro nor hydroxyproline (proline specific serine protease) [Stoeckel-Maschek 2003]; release of an N-terminal dipeptide, Xaa-Yaa-/-Zaa-, from a polypeptide, preferentially when Yaa is Pro, provided Zaa is neither Pro nor hydroxyproline (cleaves dipeptides containing proline or alanine or one of several other amino acids at the penultimate position from the amino termini of substrates, contains a Ser-His-Asp catalytic triad, active site structure, the Glu-Glu motif is necessary for amino dipeptide selection) [Rosenblum 2003]; release of an N-terminal dipeptide, Xaa-Yaa-/-Zaa-, from a polypeptide, preferentially when Yaa is Pro, provided Zaa is neither Pro nor hydroxyproline (reaction mechanism) [Lorey 2003]; release of an N-terminal dipeptide, Xaa-Yaa-/-Zaa-, from a polypeptide, preferentially when Yaa is Pro, provided Zaa is neither Pro nor hydroxyproline (enzyme is a serine protease, catalytic and substrate binding mechanism, active site structure, catalytic triad Ser630, Asp708, His740) [Rasmussen 2003]
Reaction and mechanism in Homo sapiens: release of an N-terminal dipeptide, Xaa-Yaa-/-Zaa-, from a polypeptide, preferentially when Yaa is Pro, provided Zaa is neither Pro nor hydroxyproline (prefers Pro or Ala at position P1, substrate recognition involves the negatively charged active site residues E205 and E206, reaction mechanism, active site structure and substrate binding) [Aertgeerts 2004b]; release of an N-terminal dipeptide, Xaa-Yaa-/-Zaa-, from a polypeptide, preferentially when Yaa is Pro, provided Zaa is neither Pro nor hydroxyproline (active site structure, containing the catalytic triad Ser630, Asp708, and His740, is located in a large cavity at the interface of the 2 domains, substrate binding and catalytic mechanism, serine exopeptidase) [Thoma 2003]
Natural substrates and products in Homo sapiens: the enzyme may hinder blood coagulation in intact vessels in vivo, because it is located on the surface of the capillary endothelium [Mentlein 1982]; the enzyme is an important constituent in the process of lymphocyte activation: The inhibition of dipeptidyl peptidase IV results in a supression of DNA synthesis and impairment of B cell differentiation and Ig synthesis of nitrogen-activated human lymphocytes [Schön 1987]; on human T cells the enzyme has been demonstrated to be a functional collagen receptor leading to cell activation. The enzyme may be important in modulation of the biological activity on some of the cytokines, growth factors and neuropeptides. CD/DPP IV plays a role in HIV infection, but the exact mechanism remains to be elucidated [Augustyns 1999]; the enzyme plays a significant role in the process of activation and proliferation of human thymus-derived lymphocytes [Schön 1991]; the enzyme is supposed to mediate the immunosuppressive effects of HIV-1 Tat protein, enzyme plays a central role in signal transduction processes [Mrestani-Klaus 2000]; enzyme plays an important role in the process of activation and proliferation of lymphocytes, inhibition of the enzyme activity results in induction or mediation of diverse cellular processes and effects, such as induction of tyrosine phosphorylations, p38 MAP kinase activation, induction of TGF-beta1 secretion, suppression of DNA synthesis and proliferation, reduced production of various cytokines, and alteration anti-CD3-induced signalling pathways, overview [Kaehne 2000]; enzyme is involved in diabetes mellitus, AIDS, and immunoregulatory processes [Baer 2003]; glucagon-like peptide 1 + H2O -> ? (i.e. GLP-1, incretin, degradation, regulation of activity) [Kuehn-Wache 2003]; glucose-dependent insulinotropic polypeptide + H2O -> ? (i.e. GIP, incretin) [Kuehn-Wache 2003]; substrate specificty [Kuehn-Wache 2003]; enzyme is implicated in several diseases [Hiramatsu 2003b]; glucagon-like peptide 1 + H2O => ? (i.e. GLP-1, degradation, regulation of activity) [Pala 2003]; enzyme is involved in glucose metabolism in contributing to the regulation of glucagon family peptides [Leiting 2003]; enzyme plays an important role in the activation and proliferation of lymphocytes [Lorey 2003]; eotaxin + H2O -> ? (i.e. CCL11, chemokine) [Busek 2004]; gastrin releasing peptide + H2O -> ? (sequential cleavage of 2 N-terminal peptides) [Busek 2004]; glucagon-like peptide 1 + H2O -> ? (i.e. GLP 1) [Busek 2004]
Natural substrates and products in Homo sapiens: glucagon-like peptide 2 + H2O -> ? (i.e. GLP 2) [Busek 2004]; IFN-gamma-inducible protein 10 + H2O -> ? (i.e. IP-10 or CXCL10, chemokine) [Busek 2004]; IFN-inducible T-cell alpha-chemoattractant + H2O -> ? (i.e. I-TAC or CXCL11, chemokine) [Busek 2004]; macrophage-derived chemokine + H2O -> ? (i.e. MDC or CCL22) [Busek 2004]; monokine induced by IFN-gamma + H2O -> ? (i.e. MIg or CXCL9, chemokine) [Busek 2004]; physiological function of enzyme activities with natural substrates, enzyme is involved in immune regulation, altered enzyme activity and expression level, and diverse physiological effects of increased enzyme expression, in cancer cells, overview, disregulation of the enzyme may contribute to cancer development [Busek 2004]; NPY + H2O -> ? (important step in the neuropeptide-Y NPY-mediated angiogenesis) [Busek 2004]; RANTES + H2O -> ? (i.e. CCL5 or regulated on activation normal T-cell expressed and secreted, chemokine) [Busek 2004]; stromal cell derived factor 1 + H2O -> ? (i.e. SDF-1 or CXCL12, chemokine) [Busek 2004]; substance P + H2O -> peptides SP(3-11) + SP(5-11) + ? (i.e. SP, sequential cleavage of full length substance P; product: both fragments are still active) [Busek 2004]; contributes to the regulation of various physiological processes, including blood sugar homeostasis, by cleaving peptide hormones, chemokines, and neuropeptides [Rasmussen 2003]; binding of adenosine deaminase to the T-cell surface protects the T-cell from adenosine-mediated inhibition of proliferation [Aertgeerts 2004a]; Gly-Pro-glycinamide + H2O -> ? (CD26 plays a direct regulatory and indispensable role in the eventual antiretroviral activity of small synthetic molecules such as the antiretroviral prodrug Gly-Pro-glycinamide) [Balzarini 2004]; enzyme plays a role in T cell activation [Reinhold 2007]; glucagon-like peptide-1 + H2O -> ? [Miller 2006]; homodimeric DPP-IV interacts extracellularly with adenosine deaminase, and this interaction is critical for adenosine signaling and T-cell proliferation [Chien 2006]; glucagon-like peptide-1 + H2O -> ? (DPP-IV is the main proteolytic enzyme responsible for the rapid inactivation of glucagon-like peptide-1 into metabolites that are devoid of insulin-releasing activity) [McIntyre 2007]; glucose-dependent insulinotropic polypeptide + H2O -> ? (DPP-IV is the main proteolytic enzyme responsible for the rapid inactivation of glucose-dependent insulinotropic polypeptide into metabolites that are devoid of insulin-releasing activity) [McIntyre 2007]
Natural substrates and products in Homo sapiens: DPP-4 is an important determinant of incretin inactivation [Drucker 2007]; glucagon-like peptide-1 + H2O -> ? (dipeptidyl peptidase IV inactivates the hormone, thereby cancelling the prandial insulinotropic effect) [Green 2006b]; glucose-dependent insulinotropic polypeptide + H2O -> ? (dipeptidyl peptidase IV inactivates the hormone, thereby cancelling the prandial insulinotropic effect) [Green 2006b]; dipeptidyl peptidase IV is the major enzyme responsible for degrading the incretins in vivo [McIntosh 2008]; SDF-1/CXCL12 + H2O -> ? (CD26 may play a role in SDF-1/CXCL12 mediated functions such as chemotaxis) [Campbell 2008]; alpha1-microglobulin + H2O -> ? [Gupta 2009a]; aprotinin + H2O -> ? [Gupta 2009a]; beta-casomorphin + H2O -> ? [Gupta 2009a]; bradykinin + H2O -> ? [Gupta 2009a, Pei 2008]; enterostatin + H2O -> ? [Gupta 2009a]; gastrin releasing peptide + H2O -> ? [Gupta 2009a]; Glucagon + H2O -> ? [Gupta 2009a]; glucagon-like peptide 1 (7-36)-amide + H2O -> ? [Gupta 2009a]; glucagon-like peptide 1 (7-37) + H2O -> ? [Gupta 2009a]; glucagon-like peptide 2 (1-33) + H2O -> ? [Gupta 2009a]; glucose-dependent insulinotropic peptide + H2O -> ? [Gupta 2009a, Pei 2008, Dai 2008, Gallwitz 2008, Connolly 2008, Thomas 2008]; growth hormone releasing factor + H2O -> ? [Gupta 2009a]; growth hormone releasing hormone (1-29) + H2O -> ? [Gupta 2009a]; growth hormone releasing hormone (1-44) + H2O -> ? [Gupta 2009a]; human chorionic gonadotropin alpha + H2O -> ? [Gupta 2009a]; insulin-like growth factor-1 + H2O -> ? [Gupta 2009a]; interferon-gamma-inducible protein-10 + H2O -> ? [Gupta 2009a]; interleukin 1-beta + H2O -> ? [Gupta 2009a]; interleukin-2 + H2O -> ? [Gupta 2009a]; leutinising hormone alpha chain + H2O -> ? [Gupta 2009a]; macrophage-derived chemokine + H2O -> ? [Gupta 2009a]; monocyte chemotactic protein-1 + H2O -> ? [Gupta 2009a]; monocyte chemotactic protein-2 + H2O -> ? [Gupta 2009a]; neuropeptide Y + H2O -> ? [Gupta 2009a, Pei 2008, Yu 2010]; peptide YY (1-36) + H2O -> ? [Gupta 2009a]; pro-colipase + H2O -> ? [Gupta 2009a]; prolactin + H2O -> ? [Gupta 2009a]; RANTES protein + H2O -> ? [Gupta 2009a, Pei 2008]; stromal cell-derived factor 1alpha + H2O -> ? [Gupta 2009a]; stromal cell-derived factor 1beta + H2O -> ? [Gupta 2009a]; Substance P + H2O -> ? [Gupta 2009a, Pei 2008, Yu 2010]; thyrotropin + H2O -> ? [Gupta 2009a]; Trypsinogen + H2O -> ? [Gupta 2009a]; trypsinogen pro-peptide + H2O -> ? [Gupta 2009a]

References:
[Mentlein 1982] Mentlein, R.; Heymann, E. Dipeptidyl peptidase IV inhibits the polymerization of fibrin monomers (1982), Arch. Biochem. Biophys., 217, 748-750.
[Schön 1987] Schön, E.; Jahn, S.; Kiessig, S.T.; Demuth, H.U.; Neubert, K.; Barth, A.; von Baehr, R.; Ansorge, S. The role of dipeptidyl peptidase IV in human T lymphocyte activation. Inhibitors and antibodies against dipeptidyl peptidase IV suppress lymphocyte proliferation and immunoglobulin synthesis in vitro (1987), Eur. J. Immunol., 17, 1821-1826.
[Augustyns 1999] Augustyns, K.; Bal, G.; Thonus, G.; Belyaev, A.; Zhang, X.M.; Bollaert, W.; Lambeir, A.M.; Durinx, C.; Goossens, F.; Haemers, A. The unique properties of dipeptidyl-peptidase IV (DPP IV / CD26) and the therapeutic potential of DPP IV inhibitors (1999), Curr. Med. Chem., 6, 311-327.
[Schön 1991] Schön, E.; Born, I.; Demuth, H.U.; Faust, J.; Neubert, K.; Steinmetzer, T.; Barth, A.; Ansorge, S. Dipeptidyl peptidase IV in the immune system. Effects of specific enzyme inhibitors on activity of dipeptidyl peptidase IV and proliferation of human lymphocytes (1991), Biol. Chem. Hoppe-Seyler, 372, 305-311.
[Oefner 2003] Oefner, C.; D'Arcy, A.; Mac Sweeney, A.; Pierau, S.; Gardiner, R.; Dale, G.E. High-resolution structure of human apo dipeptidyl peptidase IV/CD26 and its complex with 1-[([2-[(5-iodopyridin-2-yl)amino]-ethyl]amino)-acetyl]-2-cyano-(S)-pyrrol idine (2003), Acta Crystallogr. Sect. D, 59, 1206-1212.
[Hiramatsu 2003a] Hiramatsu, H.; Kyono, K.; Shima, H.; Fukushima, C.; Sugiyama, S.; Inaka, K.; Yamamoto, A.; Shimizu, R. Crystallization and preliminary X-ray study of human dipeptidyl peptidase IV (DPPIV) (2003), Acta Crystallogr. Sect. D, 59, 595-596.
[Mrestani-Klaus 2000] Mrestani-Klaus, C.; Fengler, A.; Faust, J.; Brandt, W.; Wrenger, S.; Reinhold, D.; Ansorge, S.; Neubert, K. N-terminal HIV-1 Tat nonapeptides as inhibitors of dipeptidyl peptidase IV. Conformational characterization (2000), Adv. Exp. Med. Biol., 477, 125-129.
[Kaehne 2000] Kaehne, T.; Reinhold, D.; Neubert, K.; Born, I.; Faust, J.; Ansorge, S. Signal transduction events induced or affected by inhibition of the catalytic activity of dipeptidyl peptidase IV (DP IV, CD26) (2000), Adv. Exp. Med. Biol., 477, 131-137.
[Brandt 2000] Brandt, W. Development of a tertiary-structure model of the C-terminal domain of DPP IV (2000), Adv. Exp. Med. Biol., 477, 97-101.
[Baer 2003] Baer, J.W.; Gerhartz, B.; Hoffmann, T.; Rosche, F.; Demuth, H.U. Characterisation of human DP IV produced by a Pichia pastoris expression system (2003), Adv. Exp. Med. Biol., 524, 103-108.
[Kuehn-Wache 2003] Kuehn-Wache, K.; Hoffmann, T.; Manhart, S.; Brandt, W.; Demuth, H.U. The specificity of DP IV for natural substrates is peptide structure determined (2003), Adv. Exp. Med. Biol., 524, 57-63.
[Stoeckel-Maschek 2003] Stoeckel-Maschek, A.; Stiebitz, B.; Faust, J.; Born, I.; Kaehne, T.; Gorrell, M.D.; Neubert, K. Different inhibition mechanisms of dipeptidyl peptidase IV by tryptophan containing peptides and amides (2003), Adv. Exp. Med. Biol., 524, 69-72.
[Hiramatsu 2003b] Hiramatsu, H.; Kyono, K.; Higashiyama, Y.; Fukushima, C.; Shima, H.; Sugiyama, S.; Inaka, K.; Yamamoto, A.; Shimizu, R. The structure and function of human dipeptidyl peptidase IV, possessing a unique eight-bladed beta-propeller fold (2003), Biochem. Biophys. Res. Commun., 302, 849-854.
[Pala 2003] Pala, L.; Mannucci, E.; Pezzatini, A.; Ciani, S.; Sardi, J.; Raimondi, L.; Ognibene, A.; Cappadona, A.; Vannelli, B.G.; Rotella, C.M. Dipeptidyl peptidase-IV expression and activity in human glomerular endothelial cells (2003), Biochem. Biophys. Res. Commun., 310, 28-31.
[Leiting 2003] Leiting, B.; Pryor, K.D.; Wu, J.K.; Marsilio, F.; Patel, R.A.; Craik, C.S.; Ellman, J.A.; Cummings, R.T.; Thornberry, N.A. Catalytic properties and inhibition of proline-specific dipeptidyl peptidases II, IV and VII (2003), Biochem. J., 371, 525-532.
[Rosenblum 2003] Rosenblum, J.S.; Kozarich, J.W. Prolyl peptidases: a serine protease subfamily with high potential for drug discovery (2003), Curr. Opin. Chem. Biol., 7, 496-504.
[Durinx 2000] Durinx, C.; Lambeir, A.M.; Bosmans, E.; Falmagne, J.B.; Berghmans, R.; Haemers, A.; Scharpe, S.; De Meester, I. Molecular characterization of dipeptidyl peptidase activity in serum. Soluble CD26/dipeptidyl peptidase IV is responsible for the release of X-Pro dipeptides (2000), Eur. J. Biochem., 267, 5608-5613.
[Lorey 2003] Lorey, S.; Stockel-Maschek, A.; Faust, J.; Brandt, W.; Stiebitz, B.; Gorrell, M.D.; Kahne, T.; Mrestani-Klaus, C.; Wrenger, S.; Reinhold, D.; Ansorge, S.; Neubert, K. Different modes of dipeptidyl peptidase IV (CD26) inhibition by oligopeptides derived from the N-terminus of HIV-1 Tat indicate at least two inhibitor binding sites (2003), Eur. J. Biochem., 270, 2147-2156.
[Busek 2004] Busek, P.; Malik, R.; Sedo, A. Dipeptidyl peptidase IV activity and/or structure homologues (DASH) and their substrates in cancer (2004), Int. J. Biochem. Cell Biol., 36, 408-421.
[Rasmussen 2003] Rasmussen, H.B.; Branner, S.; Wiberg, F.C.; Wagtmann, N. Crystal structure of human dipeptidyl peptidase IV/CD26 in complex with a substrate analog (2003), Nat. Struct. Biol., 10, 19-25.
[Aertgeerts 2004a] Aertgeerts, K.; Ye, S.; Shi, L.; Prasad, S.G.; Witmer, D.; Chi, E.; Sang, B.C.; Wijnands, R.A.; Webb, D.R.; Swanson, R.V. N-linked glycosylation of dipeptidyl peptidase IV (CD26): effects on enzyme activity, homodimer formation, and adenosine deaminase binding (2004), Protein Sci., 13, 145-154.
[Aertgeerts 2004b] Aertgeerts, K.; Ye, S.; Tennant, M.G.; Kraus, M.L.; Rogers, J.; Sang, B.C.; Skene, R.J.; Webb, D.R.; Prasad, G.S. Crystal structure of human dipeptidyl peptidase IV in complex with a decapeptide reveals details on substrate specificity and tetrahedral intermediate formation (2004), Protein Sci., 13, 412-421.
[Thoma 2003] Thoma, R.; Loffler, B.; Stihle, M.; Huber, W.; Ruf, A.; Hennig, M. Structural basis of proline-specific exopeptidase activity as observed in human dipeptidyl peptidase-IV (2003), Structure, 11, 947-959.
[Balzarini 2004] Balzarini, J.; Andersson, E.; Schols, D.; Proost, P.; Van Damme, J.; Svennerholm, B.; Horal, P.; Vahlne, A. Obligatory involvement of CD26/dipeptidyl peptidase IV in the activation of the antiretroviral tripeptide glycylprolylglycinamide (GPG-NH(2)) (2004), Int. J. Biochem. Cell Biol., 36, 1848-1859.
[Bjelke 2004] Bjelke, J.R.; Christensen, J.; Branner, S.; Wagtmann, N.; Olsen, C.; Kanstrup, A.B.; Rasmussen, H.B. Tyrosine 547 constitutes an essential part of the catalytic mechanism of dipeptidyl peptidase IV (2004), J. Biol. Chem., 279, 34691-34697.
[Weihofen 2004] Weihofen, W.A.; Liu, J.; Reutter, W.; Saenger, W.; Fan, H. Crystal structure of CD26/dipeptidyl-peptidase IV in complex with adenosine deaminase reveals a highly amphiphilic interface (2004), J. Biol. Chem., 279, 43330-43335.
[Pei 2006] Pei, Z.; Li, X.; Longenecker, K.; von Geldern, T.W.; Wiedeman, P.E.; Lubben, T.H.; Zinker, B.A.; Stewart, K.; Ballaron, S.J.; Stashko, M.A.; Mika, A.K.; Beno, D.W.; Long, M.; Wells, H.; Kempf-Grote, A.J.; Madar, D.J.; McDermott, T.S.; Bhagavatula, L.; Fickes, M.G.; Pireh, D.; Solomon, L.R.; Lake, M.R.; Edalji, R.; Fry, E.H.; Sham, H.L.; Trevillyan, J.M. Discovery, structure-activity relationship, and pharmacological evaluation of (5-substituted-pyrrolidinyl-2-carbonyl)-2-cyanopyrrolidines as potent dipeptidyl peptidase IV inhibitors (2006), J. Med. Chem., 49, 3520-3535.
[Reinhold 2007] Reinhold, D.; Biton, A.; Goihl, A.; Pieper, S.; Lendeckel, U.; Faust, J.; Neubert, K.; Bank, U.; Taeger, M.; Ansorge, S.; Brocke, S. Dual inhibition of dipeptidyl peptidase IV and aminopeptidase N suppresses inflammatory immune responses (2007), Ann. N. Y. Acad. Sci., 1110, 402-409.
[Miller 2006] Miller, S.; St Onge, E.L. Sitagliptin: a dipeptidyl peptidase IV inhibitor for the treatment of type 2 diabetes (2006), Ann. Pharmacother., 40, 1336-1343.
[Chien 2006] Chien, C.; Tsai, C.; Lin, C.; Chou, C.; Chen, X. Identification of hydrophobic residues critical for DPP-IV dimerization (2006), Biochemistry, 45, 7006-7012.
[Sakashita 2007] Sakashita, H.; Akahoshi, F.; Yoshida, T.; Kitajima, H.; Hayashi, Y.; Ishii, S.; Takashina, Y.; Tsutsumiuchi, R.; Ono, S. Lead optimization of [(S)-gamma-(arylamino)prolyl]thiazolidine focused on gamma-substituent: Indoline compounds as potent DPP-IV inhibitors (2007), Bioorg. Med. Chem., 15, 641-655.
[Sheehan 2007] Sheehan, S.M.; Mest, H.J.; Watson, B.M.; Klimkowski, V.J.; Timm, D.E.; Cauvin, A.; Parsons, S.H.; Shi, Q.; Canada, E.J.; Wiley, M.R.; Ruehter, G.; Evers, B.; Petersen, S.; Blaszczak, L.C.; Pulley, S.R.; Margolis, B.J.; Wishart, G.N.; Renson, B.; Hankotius, D.; Mohr, M.; Zechel, J.C.; Michael Kalbfleisch, J. Discovery of non-covalent dipeptidyl peptidase IV inhibitors which induce a conformational change in the active site (2007), Bioorg. Med. Chem. Lett., 17, 1765-1768.
[Backes 2007] Backes, B.J.; Longenecker, K.; Hamilton, G.L.; Stewart, K.; Lai, C.; Kopecka, H.; von Geldern, T.W.; Madar, D.J.; Pei, Z.; Lubben, T.H.; Zinker, B.A.; Tian, Z.; Ballaron, S.J.; Stashko, M.A.; Mika, A.K.; Beno, D.W.; Kempf-Grote, A.J.; Black-Schaefer, C.; Sham, H.L.; Trevillyan, J.M. Pyrrolidine-constrained phenethylamines: The design of potent, selective, and pharmacologically efficacious dipeptidyl peptidase IV (DPP4) inhibitors from a lead-like screening hit (2007), Bioorg. Med. Chem. Lett., 17, 2005-2012.
[Duffy 2007a] Duffy, J.L.; Kirk, B.A.; Wang, L.; Eiermann, G.J.; He, H.; Leiting, B.; Lyons, K.A.; Patel, R.A.; Patel, S.B.; Petrov, A.; Scapin, G.; Wu, J.K.; Thornberry, N.A.; Weber, A.E. 4-Aminophenylalanine and 4-aminocyclohexylalanine derivatives as potent, selective, and orally bioavailable inhibitors of dipeptidyl peptidase IV (2007), Bioorg. Med. Chem. Lett., 17, 2879-2885.
[Kang 2007] Kang, N.S.; Ahn, J.H.; Kim, S.S.; Chae, C.H.; Yoo, S.E. Docking-based 3D-QSAR study for selectivity of DPP4, DPP8, and DPP9 inhibitors (2007), Bioorg. Med. Chem. Lett., 17, 3716-3721.
[Gao 2007] Gao, Y.D.; Feng, D.; Sheridan, R.P.; Scapin, G.; Patel, S.B.; Wu, J.K.; Zhang, X.; Sinha-Roy, R.; Thornberry, N.A.; Weber, A.E.; Biftu, T. Modeling assisted rational design of novel, potent, and selective pyrrolopyrimidine DPP-4 inhibitors (2007), Bioorg. Med. Chem. Lett., 17, 3877-3879.
[Wright 2007] Wright, S.W.; Ammirati, M.J.; Andrews, K.M.; Brodeur, A.M.; Danley, D.E.; Doran, S.D.; Lillquist, J.S.; Liu, S.; McClure, L.D.; McPherson, R.K.; Olson, T.V.; Orena, S.J.; Parker, J.C.; Rocke, B.N.; Soeller, W.C.; Soglia, C.B.; Treadway, J.L.; Vanvolkenburg, M.A.; Zhao, Z.; Cox, E.D. (3R,4S)-4-(2,4,5-Trifluorophenyl)-pyrrolidin-3-ylamine inhibitors of dipeptidyl peptidase IV: synthesis, in vitro, in vivo, and X-ray crystallographic characterization (2007), Bioorg. Med. Chem. Lett., 17, 5638-5642.
[Corbett 2007] Corbett, J.W.; Dirico, K.; Song, W.; Boscoe, B.P.; Doran, S.D.; Boyer, D.; Qiu, X.; Ammirati, M.; Vanvolkenburg, M.A.; McPherson, R.K.; Parker, J.C.; Cox, E.D. Design and synthesis of potent amido- and benzyl-substituted cis-3-amino-4-(2-cyanopyrrolidide)pyrrolidinyl DPP-IV inhibitors (2007), Bioorg. Med. Chem. Lett., 17, 6707-6713.
[Wallace 2008] Wallace, M.B.; Feng, J.; Zhang, Z.; Skene, R.J.; Shi, L.; Caster, C.L.; Kassel, D.B.; Xu, R.; Gwaltney, S.L. Structure-based design and synthesis of benzimidazole derivatives as dipeptidyl peptidase IV inhibitors (2008), Bioorg. Med. Chem. Lett., 18, 2362-2367.
[McIntyre 2007] McIntyre, H.F.; Grant, P. Dipeptidyl peptidase-IV inhibitors: fixing type 2 diabetes? (2007), Br. J. Hosp. Med. (Lond. ), 68, 599-602.
[Rosenstock 2006] Rosenstock, J.; Brazg, R.; Andryuk, P.J.; Lu, K.; Stein, P.; Stein, P. Efficacy and safety of the dipeptidyl peptidase-4 inhibitor sitagliptin added to ongoing pioglitazone therapy in patients with type 2 diabetes: a 24-week, multicenter, randomized, double-blind, placebo-controlled, parallel-group study (2006), Clin. Ther., 28, 1556-1568.
[Aschner 2006] Aschner, P.; Kipnes, M.S.; Lunceford, J.K.; Sanchez, M.; Mickel, C.; Williams-Herman, D.E.; Williams-Herman, D.E. Effect of the dipeptidyl peptidase-4 inhibitor sitagliptin as monotherapy on glycemic control in patients with type 2 diabetes (2006), Diabetes Care, 29, 2632-2637.
[Drucker 2007] Drucker, D.J. Dipeptidyl peptidase-4 inhibition and the treatment of type 2 diabetes: preclinical biology and mechanisms of action (2007), Diabetes Care, 30, 1335-1343.
[Brazg 2007] Brazg, R.; Xu, L.; Dalla Man, C.; Cobelli, C.; Thomas, K.; Stein, P.P. Effect of adding sitagliptin, a dipeptidyl peptidase-4 inhibitor, to metformin on 24-h glycaemic control and beta-cell function in patients with type 2 diabetes (2007), Diabetes Obes. Metab., 9, 186-193.
[Nauck 2007] Nauck, M.A.; Meininger, G.; Sheng, D.; Terranella, L.; Stein, P.P.; Stein, P.P. Efficacy and safety of the dipeptidyl peptidase-4 inhibitor, sitagliptin, compared with the sulfonylurea, glipizide, in patients with type 2 diabetes inadequately controlled on metformin alone: a randomized, double-blind, non-inferiority trial (2007), Diabetes Obes. Metab., 9, 194-205.
[Raz 2006] Raz, I.; Hanefeld, M.; Xu, L.; Caria, C.; Williams-Herman, D.; Khatami, H.; Khatami, H. Efficacy and safety of the dipeptidyl peptidase-4 inhibitor sitagliptin as monotherapy in patients with type 2 diabetes mellitus (2006), Diabetologia, 49, 2564-2571.
[Lu 2007] Lu, I.L.; Tsai, K.C.; Chiang, Y.K.; Jiaang, W.T.; Wu, S.H.; Mahindroo, N.; Chien, C.H.; Lee, S.J.; Chen, X.; Chao, Y.S.; Wu, S.Y. A three-dimensional pharmacophore model for dipeptidyl peptidase IV inhibitors (2007), Eur. J. Med. Chem., 43, 1603-1611.
[Jun 2008] Jun, M.A.; Park, W.S.; Kang, S.K.; Kim, K.Y.; Kim, K.R.; Rhee, S.D.; Bae, M.A.; Kang, N.S.; Sohn, S.K.; Kim, S.G.; Lee, J.O.; Lee, D.H.; Cheon, H.G.; Kim, S.S.; Ahn, J.H. Synthesis and biological evaluation of pyrazoline analogues with beta-amino acyl group as dipeptidyl peptidase IV inhibitors (2008), Eur. J. Med. Chem., 43, 1889-1902.
[Green 2006b] Green, B.D.; Flatt, P.R.; Bailey, C.J. Inhibition of dipeptidylpeptidase IV activity as a therapy of type 2 diabetes (2006), Expert. Opin. Emerg. Drugs, 11, 525-539.
[McIntosh 2008] McIntosh, C.H. Dipeptidyl peptidase IV inhibitors and diabetes therapy (2008), Front. Biosci., 13, 1753-1773.
[Campbell 2008] Campbell, T.B.; Broxmeyer, H.E. CD26 inhibition and hematopoiesis: a novel approach to enhance transplantation (2008), Front. Biosci., 13, 1795-1805.
[Madar 2006] Madar, D.J.; Kopecka, H.; Pireh, D.; Yong, H.; Pei, Z.; Li, X.; Wiedeman, P.E.; Djuric, S.W.; Von Geldern, T.W.; Fickes, M.G.; Bhagavatula, L.; McDermott, T.; Wittenberger, S.; Richards, S.J.; Longenecker, K.L.; Stewart, K.D.; Lubben, T.H.; Ballaron, S.J.; Stashko, M.A.; Long, M.A.; Wells, H.; Zinker, B.A. Discovery of (2-(4-((2-(2S,5R)-2-cyano-5-ethynyl-1-pyrrolidinyl)-2-oxoethyl)amino)-4-methyl-1-piperidinyl)-4-pyridinecarboxylic acid (ABT-279): a very potent, selective, effective, and well-tolerated inhibitor of dipeptidyl peptidase-IV, useful for the treatment of diabetes (2006), J. Med. Chem., 49, 6416-6420.
[Pei 2007] Pei, Z.; Li, X.; von Geldern, T.W.; Longenecker, K.; Pireh, D.; Stewart, K.D.; Backes, B.J.; Lai, C.; Lubben, T.H.; Ballaron, S.J.; Beno, D.W.; Kempf-Grote, A.J.; Sham, H.L.; Trevillyan, J.M. Discovery and structure-activity relationships of piperidinone- and piperidine-constrained phenethylamines as novel, potent, and selective dipeptidyl peptidase IV inhibitors (2007), J. Med. Chem., 50, 1983-1987.
[Eckhardt 2007] Eckhardt, M.; Langkopf, E.; Mark, M.; Tadayyon, M.; Thomas, L.; Nar, H.; Pfrengle, W.; Guth, B.; Lotz, R.; Sieger, P.; Fuchs, H.; Himmelsbach, F. 8-(3-(R)-aminopiperidin-1-yl)-7-but-2-ynyl-3-methyl-1-(4-methyl-quinazolin-2-ylmethyl)-3,7-dihydropurine-2,6-dione (BI 1356), a highly potent, selective, long-acting, and orally bioavailable DPP-4 inhibitor for the treatment of type 2 diabetes (2007), J. Med. Chem., 50, 6450-6453.
[Pissurlenkar 2007] Pissurlenkar, R.R.; Shaikh, M.S.; Coutinho, E.C. 3D-QSAR studies of dipeptidyl peptidase IV inhibitors using a docking based alignment (2007), J. Mol. Model., 13, 1047-1071.
[Zeng 2007] Zeng, J.; Liu, G.; Tang, Y.; Jiang, H. 3D-QSAR studies on fluoropyrrolidine amides as dipeptidyl peptidase IV inhibitors by CoMFA and CoMSIA (2007), J. Mol. Model., 13, 993-1000.
[Ahn 2008] Ahn, J.H.; Park, W.S.; Jun, M.A.; Shin, M.S.; Kang, S.K.; Kim, K.Y.; Rhee, S.D.; Bae, M.A.; Kim, K.R.; Kim, S.G.; Kim, S.Y.; Sohn, S.K.; Kang, N.S.; Lee, J.O.; Lee, D.H.; Cheon, H.G.; Kim, S.S. Synthesis and biological evaluation of homopiperazine derivatives with beta-aminoacyl group as dipeptidyl peptidase IV inhibitors (2008), Bioorg. Med. Chem. Lett., 18, 6525-6529.
[Ammirati 2009] Ammirati, M.J.; Andrews, K.M.; Boyer, D.D.; Brodeur, A.M.; Danley, D.E.; Doran, S.D.; Hulin, B.; Liu, S.; McPherson, R.K.; Orena, S.J.; Parker, J.C.; Polivkova, J.; Qiu, X.; Soglia, C.B.; Treadway, J.L.; VanVolkenburg, M.A.; Wilder, D.C.; Piotrowski, D.W. (3,3-Difluoro-pyrrolidin-1-yl)-[(2S,4S)-(4-(4-pyrimidin-2-yl)-piperazin-1-yl)-pyrrolidin-2-yl]-methanone: a potent, selective, orally active dipeptidyl peptidase IV inhibitor (2009), Bioorg. Med. Chem. Lett., 19, 1991-1995.
[Hu 2009] Hu, C.X.; Huang, H.; Zhang, L.; Huang, Y.; Shen, Z.F.; Cheng, K.D.; Du, G.H.; Zhu, P. A new screening method based on yeast-expressed human dipeptidyl peptidase IV and discovery of novel inhibitors (2009), Biotechnol. Lett., 31, 979-984.
[Gupta 2009a] Gupta, R.; Walunj, S.S.; Tokala, R.K.; Parsa, K.V.; Singh, S.K.; Pal, M. Emerging drug candidates of dipeptidyl peptidase IV (DPP IV) inhibitor class for the treatment of type 2 diabetes (2009), Curr. Drug Targets, 10, 71-87.
[Pei 2008] Pei, Z. From the bench to the bedside: dipeptidyl peptidase IV inhibitors, a new class of oral antihyperglycemic agents (2008), Curr. Opin. Drug Discov. Devel., 11, 512-532.
[Dai 2008] Dai, H.; Gustavson, S.M.; Preston, G.M.; Eskra, J.D.; Calle, R.; Hirshberg, B. Non-linear increase in GLP-1 levels in response to DPP-IV inhibition in healthy adult subjects (2008), Diabetes Obes. Metab., 10, 506-513.
[Gallwitz 2008] Gallwitz, B. Saxagliptin, a dipeptidyl peptidase IV inhibitor for the treatment of type 2 diabetes (2008), IDrugs, 11, 906-917.
[Connolly 2008] Connolly, B.A.; Sanford, D.G.; Chiluwal, A.K.; Healey, S.E.; Peters, D.E.; Dimare, M.T.; Wu, W.; Liu, Y.; Maw, H.; Zhou, Y.; Li, Y.; Jin, Z.; Sudmeier, J.L.; Lai, J.H.; Bachovchin, W.W. Dipeptide boronic acid inhibitors of dipeptidyl peptidase IV: determinants of potency and in vivo efficacy and safety (2008), J. Med. Chem., 51, 6005-6013.
[Thomas 2008] Thomas, L.; Eckhardt, M.; Langkopf, E.; Tadayyon, M.; Himmelsbach, F.; Mark, M. (R)-8-(3-amino-piperidin-1-yl)-7-but-2-ynyl-3-methyl-1-(4-methyl-quinazolin-2-ylmethyl)-3,7-dihydro-purine-2,6-dione (BI 1356), a novel xanthine-based dipeptidyl peptidase 4 inhibitor, has a superior potency and longer duration of action compared with oth (2008), J. Pharmacol. Exp. Ther., 325, 175-182.
[Yu 2010] Yu, D.M.; Yao, T.W.; Chowdhury, S.; Nadvi, N.A.; Osborne, B.; Church, W.B.; McCaughan, G.W.; Gorrell, M.D. The dipeptidyl peptidase IV family in cancer and cell biology (2010), FEBS J., 277, 1126-1144.
[Al-masri 2009] Al-masri, I.M.; Mohammad, M.K.; Tahaa, M.O. Inhibition of dipeptidyl peptidase IV (DPP IV) is one of the mechanisms explaining the hypoglycemic effect of berberine (2009), J. Enzyme Inhib. Med. Chem., 24, 1061-1066.
[Jiang 2010] Jiang, Y.K. Molecular docking and 3D-QSAR studies on beta-phenylalanine derivatives as dipeptidyl peptidase IV inhibitors (2010), J. Mol. Model., 16, 1239-1249.
[Lam 2012] Lam, B.; Zhang, Z.; Stafford, J.A.; Skene, R.J.; Shi, L.; Gwaltney, S.L. Structure-based design of pyridopyrimidinediones as dipeptidyl peptidase IV inhibitors (2012), Bioorg. Med. Chem. Lett., 22, 6628-6631.
[Zhang 2012] Zhang, X.; Wang, J.; Su, M.; Li, Z.; Li, J.; Li, J.; Liu, H. Discovering novel alpha-aminoacyl-containing proline derivatives with potent and selective inhibitory activity against dipeptidyl peptidase IV: design, synthesis, biological evaluation, and molecular modeling (2012), Chem. Biol. Drug Des., 80, 843-852.
[Li 2014] Li, Y.; Li, Z.; Zhang, J. Dipeptidyl peptidase IV reduces trophoblast invasion by inhibiting the activity of MMPs (2014), Int. J. Dev. Biol., 58, 349-353.
[Herlihy 2013] Herlihy, S.E.; Pilling, D.; Maharjan, A.S.; Gomer, R.H. Dipeptidyl peptidase IV is a human and murine neutrophil chemorepellent (2013), J. Immunol., 190, 6468-6477.
[Dimitrova 2012] Dimitrova, M.; Ivanov, I.; Todorova, R.; Stefanova, N.; Moskova-Doumanova, V.; Topouzova-Hristova, T.; Saynova, V.; Stephanova, E. Comparison of the activity levels and localization of dipeptidyl peptidase IV in normal and tumor human lung cells (2012), Tissue Cell, 44, 74-79.
[Lee 2017] Lee, H.K.; Kim, M.K.; Kim, H.D.; Kim, H.J.; Kim, J.W.; Lee, J.O.; Kim, C.W.; Kim, E.E. Unique binding mode of evogliptin with human dipeptidyl peptidase IV (2017), Biochem. Biophys. Res. Commun., 494, 452-459 .
[Zhang 2019] Zhang, Y.; Liu, H.; Hong, H.; Luo, Y. Purification and identification of dipeptidyl peptidase IV and angiotensin-converting enzyme inhibitory peptides from silver carp (Hypophthalmichthys molitrix) muscle hydrolysate (2019), Eur. Food Res. Technol., 245, 243-255 .
[Busek 2015] Busek, P.; Hrabal, P.; Fric, P.; Sedo, A. Co-expression of the homologous proteases fibroblast activation protein and dipeptidyl peptidase-IV in the adult human Langerhans islets (2015), Histochem. Cell Biol., 143, 497-504 .